CD40 mutation
KEGG variant 958v1, Homo sapiens
Type: Loss of function
Gene: CD40  CD40 molecule

## Variations
* mutations; OmimVar: 109535

## Networks
* TNF signaling (nt06516)

## Diseases
* Immunodeficiency with hyper-IgM (H00086)

## References
* Ferrari S et al. Mutations of CD40 gene cause an autosomal recessive form of immunodeficiency with hyper IgM. Proc Natl Acad Sci U S A 98:12614-9 (2001) doi:10.1073/pnas.221456898
